MNXR167637: reaction in the MetaNetX namespace

Reaction: (2E,13Z,16Z,19Z,22Z,25Z)-octacosahexaenoyl-CoA + H2O = (3R)-hydroxy-(13Z,16Z,19Z,22Z,25Z)-octacosapentaenoyl-CoA
Mass and charge balanced.
Compounds:
- (2E,13Z,16Z,19Z,22Z,25Z)-octacosahexaenoyl-CoA (MNXM145971; chebi:76469), C49H74N7O17P3S, charge -4, SMILES CC/C=C\C/C=C\C/C=C\C/C=C\C/C=C\CCCCCCCCC/C=C/C(=O)SCCNC(=O)CCNC(=O)[C@H](O)C(C)(C)COP(=O)([O-])OP(=O)([O-])OC[C@H]1O[C@@H](N2C=NC3=C2N=CN=C3N)[C@H](O)[C@@H]1OP(=O)([O-])[O-]
- H2O (WATER; mnx:WATER), H2O, charge 0, SMILES [H]O[H]
- (3R)-hydroxy-(13Z,16Z,19Z,22Z,25Z)-octacosapentaenoyl-CoA (MNXM145995; chebi:76468), C49H76N7O18P3S, charge -4, SMILES CC/C=C\C/C=C\C/C=C\C/C=C\C/C=C\CCCCCCCCC[C@@H](O)CC(=O)SCCNC(=O)CCNC(=O)[C@H](O)C(C)(C)COP(=O)([O-])OP(=O)([O-])OC[C@H]1O[C@@H](N2C=NC3=C2N=CN=C3N)[C@H](O)[C@@H]1OP(=O)([O-])[O-]

The same reaction in each source database:
- Rhea 39499: (3R)-hydroxy-(13Z,16Z,19Z,22Z,25Z)-octacosapentaenoyl-CoA = (2E,13Z,16Z,19Z,22Z,25Z)-octacosahexaenoyl-CoA + H2O
